Text mining of the figure suggests these Homo sapiens genes: RPS6, CCN1, CCND2

Caption: The PI3K/mTOR/Hippo pathways as guidance for clinical decision-making. Top: The PI3K/Akt/mTOR and Hippo pathways exert opposite effects on follicular development during the gonadotropin-independent phase. Activation of the PI3K pathway is crucial for each growing stage of the follicle, especially at the primordial and primary stages (, ). The Hippo pathway acts in a coordinated manner with PI3K in order to accelerate primordial follicle activation and promote follicular development (). Bottom: The two pathways maintain their concerted action on follicular development during the gonadotropin-dependent phase of follicular growth, and especially on the maturation of granulosa cells and oocytes in the preovulatory follicles, thereby assuring regulated follicular activation and high oocyte quality (, ). Various disease states, aging, and the uniqueness of each woman, by influencing this balance, may affect the response to different gonadotropin preparations, and consequently, the outcome of the IVF. The activation status of key components of the PI3K and Hippo pathways may serve as a prognostic or predictive biomarker that can help clinicians guide treatment planning. (RG, Regulatory Genes).
Paper: Interplay Between mTOR and Hippo Signaling in the Ovary: Clinical Choice Guidance Between Different Gonadotropin Preparations for Better IVF. Kyriaki Papageorgiou, et al. Front Endocrinol (Lausanne). 2021;12:702446. PMC8334720, F1
Pathway figure: Interplay Between mTOR and Hippo Signaling in the Ovary: Clinical Choice Guidance Between Different Gonadotropin Preparations for Better IVF
